Organism: Rhodococcus opacus (strain B4)

Sub-pathway: CO(2) and NH(3) from urea (urease route)
Step 1 of 1: Urease subunit gamma, gene ureA (ROP_57380), UniProt C1AXZ0, EC 3.5.1.5
  urea + 2 H2O + H(+) = hydrogencarbonate + 2 NH4(+) [RHEA:20557]
  Location: Cytoplasm
  Evidence for the pathway: by sequence model
Step 1 of 1: Urease subunit beta, gene ureB (ROP_57390), UniProt C1AXZ1, EC 3.5.1.5
  urea + 2 H2O + H(+) = hydrogencarbonate + 2 NH4(+) [RHEA:20557]
  Location: Cytoplasm
  Evidence for the pathway: by sequence model
Step 1 of 1: Urease subunit alpha, gene ureC (ROP_57400), UniProt C1AXZ2, EC 3.5.1.5
  urea + 2 H2O + H(+) = hydrogencarbonate + 2 NH4(+) [RHEA:20557]
  Cofactors: Ni cation
  Location: Cytoplasm
  Evidence for the pathway: by sequence model

Pathway: urea degradation (nitrogen metabolism) in Rhodococcus opacus (strain B4).
